Phenindione
KEGG compound C07584
Also called: 2-Phenyl-1,3-indandione

Properties:
  Formula: C15H10O2
  Exact mass: 222.0681
  Mol weight: 222.24

Comment:
  Same as: D08354

Cross-references:
  CAS: 83-12-5
  PubChem: 9786
  PDB-CCD: UAS[PDBj]
  NIKKAJI: J166.097G
